One subsystem of OptFlux repository model iLC915, a genome-scale metabolic model of Komagataella phaffii GS115: 6 reactions and 7 genes.

- 5-(2-Hydroxyethyl)-4-methylthiazole_C6H9NOS + ATP_C10H16N5O13P3 -> ADP_C10H15N5O10P2 + 4-Methyl-5-(2-phosphoethyl)-thiazole_C6H10NO4PS in the cytoplasm. ATP:4-methyl-5-(2-hydroxyethyl)-thiazole 2-phosphotransferase, encoded by PAS_chr3_0648 or PAS_chr3_0843.
- 4-Methyl-5-(2-phosphoethyl)-thiazole_C6H10NO4PS + 2-Methyl-4-amino-5-hydroxymethylpyrimidine diphosphate_C6H11N3O7P2 -> Diphosphate_P2H4O7 + Thiamin monophosphate_C12H18N4O4PS in the cytoplasm. 2-Methyl-4-amino-5-hydroxymethylpyrimidine-diphosphate:4-methyl-5-, encoded by PAS_chr4_0065 or PAS_chr3_0843.
- H2O_H2O + Thiamin monophosphate_C12H18N4O4PS -> Orthophosphate_H3PO4 + Thiamine_C12H17N4OS in the cytoplasm. thiamin monophosphate phosphohydrolase, no gene assigned.
- Thiamine_C12H17N4OS + ATP_C10H16N5O13P3 -> AMP_C10H14N5O7P + Thiamin diphosphate_C12H19N4O7P2S in the cytoplasm. ATP:thiamine diphosphotransferase, encoded by PAS_chr3_0052.
- [Enzyme]-cysteine_C4H6N2O2SR2 + L-Cysteine_C3H7NO2S -> [Enzyme]-S-sulfanylcysteine_C4H6N2O2S2R2 + L-Alanine_C3H7NO2 in the mitochondria. L-cysteine:[ThiI] sulfurtransferase, encoded by PAS_chr3_0037.
- 4-Amino-2-methyl-5-phosphomethylpyrimidine_C6H10N3O4P + ATP_C10H16N5O13P3 -> ADP_C10H15N5O10P2 + 2-Methyl-4-amino-5-hydroxymethylpyrimidine diphosphate_C6H11N3O7P2 in the cytoplasm. ATP:4-amino-2-methyl-5-phosphomethylpyrimidine phosphotransferase, encoded by PAS_chr1-4_0141 or PAS_chr3_0842.

Subsystem: Thiamine metabolism